Left side:
- sphing-4-enine [sphingosine(1+)]: CHEBI:57756; formula C18H38NO2, charge 1; SMILES CCCCCCCCCCCCC/C=C/[C@@H](O)[C@@H]([NH3+])CO
- O2 [dioxygen]: CHEBI:15379; formula O2, charge 0; SMILES O=O
- 2 x Fe(II)-[cytochrome b5]: GENERIC:10438; reactive part Fe(2+) (CHEBI:29033)
- 2 x H(+) [hydron]: CHEBI:15378; formula H, charge 1; SMILES [H+]
Right side:
- sphinga-4E,14Z-dienine [sphinga-4E,14Z-dienine(1+)]: CHEBI:83568; formula C18H36NO2, charge 1; SMILES CCC/C=C\CCCCCCCC/C=C/[C@@H](O)[C@@H]([NH3+])CO
- 2 x Fe(III)-[cytochrome b5]: GENERIC:10439; reactive part Fe(3+) (CHEBI:29034)
- 2 x H2O [water]: CHEBI:15377; formula H2O, charge 0; SMILES O
Reaction SMILES (left to right): CCCCCCCCCCCCC/C=C/[C@@H](O)[C@@H]([NH3+])CO.[Fe+2].[Fe+2].O=O.[H+].[H+]>>CCC/C=C\CCCCCCCC/C=C/[C@@H](O)[C@@H]([NH3+])CO.[Fe+3].[Fe+3].[H]O[H].[H]O[H]
Status: approved, chemically balanced.

Enzymes curated in Swiss-Prot (4 proteins, 4 organisms):
- Homo sapiens (Human): FADS3, Fatty acid desaturase 3 (Q9Y5Q0; physiological direction left-to-right; experimental; PMID:31862735)
- Bos taurus (Bovine): FADS3, Fatty acid desaturase 3 (A4IFP3; physiological direction left-to-right; by similarity)
- Mus musculus (Mouse): Fads3, Fatty acid desaturase 3 (Q9JJE7; physiological direction left-to-right; by similarity)
- Rattus norvegicus (Rat): Fads3, Fatty acid desaturase 3 (Q8K1P9; physiological direction left-to-right; by similarity)

Literature: PMID:31862735

These participants make up RHEA:76483: sphing-4-enine + 2 Fe(II)-[cytochrome b5] + O2 + 2 H(+) = sphinga-4E,14Z-dienine + 2 Fe(III)-[cytochrome b5] + 2 H2O
